Sh3bgrl: innate immunity interactions
Curated in InnateDB. Organism: Mus musculus.

- Sh3bgrl interacts with Irf8 (physical association; Sh3bgrl dna). chromatin immunoprecipitation array, macrophage, ascites, PMID 21731497